MNXR178785: TRANS-RXNAVI-26433.ce.brachyexp.CPD0-1107_CPD0-1107

Reaction: beta-L-fucose (MNXM1106904) [side 1] = beta-L-fucose (MNXM1106904) [side 2]
Mass and charge balanced. Transport between compartments.
Compounds:
- beta-L-fucose (MNXM1106904; chebi:42589), C6H12O5, charge 0, SMILES C[C@@H]1O[C@H](O)[C@@H](O)[C@H](O)[C@@H]1O

The same reaction in each source database:
- ModelSEED rxn29453 (TRANS-RXNAVI-26433.ce.brachyexp.CPD0-1107_CPD0-1107): beta-L-fucopyranose [outside] = beta-L-fucopyranose [inside]
